Text mining of the figure suggests these Homo sapiens genes: MAG, LPA, PLD2, PLD1, PC, LCAT

Caption: LPA intra- and extracellular biosynthesis and degradation. Several mechanisms are implicated in LPA biosynthesis. Several mechanisms are implicated in LPA biosynthesis. Extracellularly, LPA can be produced by two different mechanisms from phospholipids (ATX dependent or independent mechanisms), and signals through six different transmembrane G protein-coupled receptors. Intracellularly, at least four pathways are involved in this process: (1) the monoacyglicerol kinase (MAGK) pathway; (2) the phosphatidic acid-phospholipase A1 (PA-PLA1) or A2 (PA-PLA2); (3) the glycerophosphate acyltransferase (GPAT) synthesis pathway; and (4) the oxidative modification of low-density lipoprotein (LDL) pathway. Finally, these pathways of intracellular LPA synthesis are the same which leads to its degration. Scheme created using Biorender.com
Paper: Role of lysophosphatidic acid and its receptors in health and disease: novel therapeutic strategies. Luiz Henrique Medeiros Geraldo, et al. Signal Transduct Target Ther. 2021;6:45. PMC7851145, F1
Pathway figure: LPA intra- and extracellular biosynthesis and degradation
